Causal activity model. Organism: Mus musculus.

1. activity of Fabp1 [mutant phenotype: PMID 14656998]
   is causally upstream of or within step 2 (fatty acid oxidation) [mutant phenotype: PMID 14656998]
2. fatty acid oxidation
   occurs in: liver [PMID 14656998]
3. activity of Fabp1 [mutant phenotype: PMID 14656998]
   is causally upstream of or within step 4 (fatty acid oxidation) [mutant phenotype: PMID 14656998]
4. fatty acid oxidation
   input: hexadecanoic acid [PMID 14656998]
   occurs in: hepatocyte [PMID 14656998]
5. activity of Fabp1 [mutant phenotype: PMID 14656998]
   is causally upstream of or within step 6 (fatty acid oxidation) [mutant phenotype: PMID 14656998]
6. fatty acid oxidation
   occurs in: plasma [PMID 14656998]
7. activity of Fabp1 [mutant phenotype: PMID 14656998]
   is causally upstream of or within step 8 (gene expression) [mutant phenotype: PMID 14656998]
8. gene expression
   input: Hmgcs1 [PMID 14656998]
   occurs in: liver [PMID 14656998]
9. activity of Fabp1 [mutant phenotype: PMID 14656998]
   is causally upstream of or within step 10 (ketone metabolic process) [mutant phenotype: PMID 14656998]
10. ketone metabolic process
   occurs in: liver [PMID 14656998]

Gene products: Fabp1, Hmgcs1

Model: Fabp1 mouse PMID:14656998